CASR-ROCK-YAP1 signaling pathway in tumor parathyroid cells
Yes-Associated Protein 1 Is a Novel Calcium Sensing Receptor Target in Human Parathyroid Tumors. Giulia Stefania Tavanti, et al. Int J Mol Sci. 2021 Feb;22(4):2016. PMC7922006, F8

Schematic representation of the CASR-ROCK-YAP1 signaling pathway in tumor parathyroid cells. Stimulation of the calcium-sensing receptor with Ca2+ or R568 through the coupling with Gα12/13 or Gαq/11 leads to activation of small GTPase protein RhoA, which indirectly inhibits LATS kinase activity. LATS1/2 phosphorylates YAP1 on highly conserved residues of serine. The phosphorylation of YAP1 promotes cytoplasmic retention and degradation. However, when RhoA inhibits LATS1/2, dephosphorylated YAP1 translocates into the nucleus, where it binds and activates TEAD transcription factors, inducing the expression of multiple genes. Part of this figure was created with images from Servier Medical Art (http://smart.servier.com/, accessed on 1 January 2021), licensed under the Creative Commons Attribution 3.0 Unported License (https://creativecommons.org/licenses/by/3.0/, accessed on 1 January 2021).

Automatic matches of the figure's words to Homo sapiens gene names (unchecked): CASR, RHOA, LATS1, LATS2, YAP1, WNT5A
